MNXR192806: acetyl-CoA:alpha-L-rhamnopyranosyl-(1->2)-alpha-D-mannopyranosyl-(1->2)-alpha-D-mannopyranosyl-(1->3)-alpha-D-galactopyranosyl-diphospho-ditrans,octacis-undecaprenol 2IV-O-acetyltransferase

Reaction: acetyl-CoA + G13154 = G13155 + CoA
Not balanced or not checked.
Compounds:
- acetyl-CoA (MNXM1104266; chebi:57288), C23H34N7O17P3S, charge -4, SMILES CC(=O)SCCNC(=O)CCNC(=O)[C@H](O)C(C)(C)COP(=O)([O-])OP(=O)([O-])OC[C@H]1O[C@@H](N2C=NC3=C2N=CN=C3N)[C@H](O)[C@@H]1OP(=O)([O-])[O-]
- G13154 (MNXM1135786; keggG:G13154)
- G13155 (MNXM1135787; keggG:G13155)
- CoA (MNXM727276; chebi:57287), C21H32N7O16P3S, charge -4, SMILES CC(C)(COP(=O)([O-])OP(=O)([O-])OC[C@H]1O[C@@H](N2C=NC3=C2N=CN=C3N)[C@H](O)[C@@H]1OP(=O)([O-])[O-])[C@@H](O)C(=O)NCCC(=O)NCCS
EC numbers: 2.3.1.303 (alpha-L-Rha-(1->2)-alpha-D-Man-(1->2)-alpha-D-Man-(1->3)-alpha-D-Gal-PP-Und 2(IV)-O-acetyltransferase)

The same reaction in each source database:
- KEGG R12738 (acetyl-CoA:alpha-L-rhamnopyranosyl-(1->2)-alpha-D-mannopyranosyl-(1->2)-alpha-D-mannopyranosyl-(1->3)-alpha-D-galactopyranosyl-diphospho-ditrans,octacis-undecaprenol 2IV-O-acetyltransferase): Acetyl-CoA + G13154 <=> CoA + G13155
